naphthylene-2,7-diyl-bis(2-hydroxyiminomethylpyridinium)
Rattus norvegicus, Comparative Toxicogenomics Database, MeSH C000604113

Interactions in context:
- naphthylene-2,7-diyl-bis(2-hydroxyiminomethylpyridinium) inhibits the reaction [Sarin results in decreased activity of ACHE protein] (PMID 25894563)

Effects on cell and tissue processes:
- naphthylene-2,7-diyl-bis(2-hydroxyiminomethylpyridinium) inhibits the reaction [Sarin results in decreased acetylcholinesterase activity], in Blood, Diaphragm, Brain (PMID 25894563)
